Activation of PKB

Organism: Homo sapiens
Source: Reactome R-HSA-165158; GO: positive regulation of phosphatidylinositol 3-kinase/protein kinase B signal transduction (GO:0051897)

RAC serine/threonine-protein kinases (AKT, PKB) are serine/threonine kinases belonging to the cAMP-dependent protein kinase A/ protein kinase G/ protein kinase C (AGC) superfamily of protein kinases. They share structural homology within their catalytic domains and have similar mechanisms of activation. Mammals have three AKT genes, named RAC-alpha serine/threonine-protein kinase (AKT1, PKB, PKB-alpha), RAC-beta serine/threonine-protein kinase (AKT2, PKB-beta and RAC-gamma serine/threonine-protein kinase (AKT3, PKB-gamma, STK2). All share a conserved domain structure: an amino terminal pleckstrin homology (PH) domain, a central kinase domain and a carboxyl-terminal regulatory domain that contains a hydrophobic motif that is characteristic of AGC kinases. The PH domain interacts with membrane lipid products such as phosphatidylinositol (3,4,5) trisphosphate (PIP3) produced by phosphatidylinositol 3-kinase (PI3-kinase). Biochemical analysis. The PH domain of AKT binds to PIP3 and PIP2 with similar affinity (James et al. 1996, Frech et al. 1997). The kinase catalytic domain of Akt/PKB is highly similar to other AGC kinases (Peterson & Schreiber 1999). Phosphorylation of a conserved threonine residue in this region (T308 in AKT1) results in partial activation (Alessi et al. 1996). The carboxyl terminal extension has the hydrophobic motif FPQFSY. Phosphorylation of serine or threonine residue in this motif is necessary for full kinase activation. Deletion of this motif completely abolishes activity (Andjelković et al. 1997).
PMID: 9079675, 8978681, 10421571, 15784165, 8645147, 9395488

Part of: PI3K Cascade

Steps in order:

Reaction 1: PDPK1 binds PIP3
PIP3 + PDPK1 -> PDPK1:PIP3
Compartment: plasma membrane
PIP3 generated by PI3K recruits phosphatidylinositide-dependent protein kinase 1 (PDPK1 i.e. PDK1) to the membrane, through its PH (pleckstrin-homology) domain. PDPK1 binds PIP3 with high affinity, and also shows low affinity for PIP2 (Currie et al. 1999; Anderson et al, 1998).
Where:
  PIP3 = 1-phosphatidyl-1D-myo-inositol 3,4,5-trisphosphate(7-)
  PDPK1:PIP3 = complex of PIP3, PDPK1
PMID: 9895304, 9637919
Follows, from another pathway: PI3K-containing complexes phosphorylate PIP2 to PIP3 (in PI3K Cascade)
Next: step 3

Reaction 2: AKT2 binds PIP3
AKT2:THEM4,TRIB3 [cytosol] + PIP3 [plasma membrane] -> AKT2:PIP3 [plasma membrane] + THEM4,TRIB3 [cytosol]
The phosphorylation of membrane-recruited AKT at threonine and serine can be inhibited by direct binding of two different proteins, C-terminal modulator protein (THEM4 i.e. CTMP), which binds to the carboxy-terminal tail of AKT (Maira et al. 2001), or Tribbles homolog 3 (TRIB3), which binds to the catalytic domain of AKT (Du et al. 2003).
Where:
  AKT2:THEM4,TRIB3 = complex of AKT2, THEM4,TRIB3
  THEM4,TRIB3 = any of THEM4, TRIB3
  AKT2:PIP3 = complex of PIP3, AKT2
PMID: 11598301, 9679957, 12791994, 8645147, 9445477
Follows, from another pathway: PI3K-containing complexes phosphorylate PIP2 to PIP3 (in PI3K Cascade)
Next: step 3

Reaction 3: PDPK1 phosphorylates AKT2
AKT2:PIP3 [plasma membrane] + 2 ATP [cytosol] -> 2 ADP [cytosol] + p-T309,S474-AKT2:PIP3 [plasma membrane]
Enzyme or catalyst: PDK1:PIP3 [plasma membrane], protein serine/threonine kinase activity (EC 2.7.11.-)
Two specific sites in AKT2, one in the kinase domain (Thr-309) and the other in the C-terminal regulatory region (Ser-474), need to be phosphorylated for its full activation.
Where:
  p-T309,S474-AKT2:PIP3 = complex of PIP3, p-T309,S474-AKT2
  p-T309,S474-AKT2: with O-phospho-L-threonine at 309, O-phospho-L-serine at 474
  PDK1:PIP3 = complex of PIP3, PDPK1
PMID: 9094314, 9228007, 15890450
Leads on, in another pathway, to: p-AKT2 phosphorylates RGC2 (in Translocation of SLC2A4 (GLUT4) to the plasma membrane); p-AKT2 phosphorylates Myosin 5A (in Translocation of SLC2A4 (GLUT4) to the plasma membrane); p-AKT1,p-AKT2 phosphorylates AS160 (TBC1D4) (in Translocation of SLC2A4 (GLUT4) to the plasma membrane); p-T309,S474-AKT2:PIP3 phosphorylates PDE3B (in PDE3B signalling)

Participating genes (4): AKT2, PDPK1, THEM4, TRIB3